host glycan degradation locus of Bacteroides thetaiotaomicron (PUL0117)
============================================================

Experimentally studied polysaccharide utilization locus (dbCAN-PUL).
Substrate: host glycan
Direction: degradation
Organism: Bacteroides thetaiotaomicron
Genome: AE015928.1, 1300094-1337010
Loci: BT_1032-BT_1053
Evidence: expression of recombinant proteins, RNA-Seq, differential gene expression, enzyme specificity assay, enzyme activity assay
PMID: 31160824+23943617
CAZyme families: GH130_2,GH163,GH18,GH20,GH92
Paper: Complex N-glycan breakdown by gut Bacteroides involves an extensive enzymatic apparatus encoded by multiple co-regulated genetic loci. 31160824, Nat Microbiol. 2019 Sep;4(9):1571-1581. doi: 10.1038/s41564-019-0466-x. Epub 2019 Jun 3.

Glycans are the major carbon sources available to the human colonic microbiota. Numerous N-glycosylated proteins are found in the human gut, from both dietary and host sources, including immunoglobulins such as IgA that are secreted into the intestine at high levels. Here, we show that many mutualistic gut Bacteroides spp. have the capacity to utilize complex N-glycans (CNGs) as nutrients, including those from immunoglobulins. Detailed mechanistic studies using transcriptomic, biochemical, structural and genetic techniques reveal the pathway employed by Bacteroides thetaiotaomicron (Bt) for CNG degradation. The breakdown process involves an extensive enzymatic apparatus encoded by multiple non-adjacent loci and comprises 19 different carbohydrate-active enzymes from different families, including a CNG-specific endo-glycosidase activity. Furthermore, CNG degradation involves the activity of carbohydrate-active enzymes that have previously been implicated in the degradation of other classes of glycan. This complex and diverse apparatus provides Bt with the capacity to access the myriad different structural variants of CNGs likely to be found in the intestinal niche.

Genes in order:

BT_1032, 1-2271 (-): CAZyme, GH92
BT_1033, 2279-3247 (-): CAZyme, GH130_2
BT_1034, 3300-4631 (-): putative signal transducer
BT_1035, 4730-6934 (-): CAZyme, GH163
BT_1036, 7101-8450 (-): Coagulation factor 5/8 type, C-terminal
BT_1037, 8467-9654 (-): Concanavalin A-like lectin/glucanase
BT_1038, 9698-10720 (-): CAZyme, GH18
BT_1039, 10747-12330 (-): transporter, TC 8.A.46.2.1
BT_1040, 12339-15101 (-): transporter, TC 1.B.14.6.13
BT_1041, 15902-17143 (-): integrase
BT_1042, 17512-20805 (+): transporter, TC 1.B.14.6.13
BT_1043, 20826-22466 (+): transporter, TC 8.A.46.2.2
BT_1044, 22498-23592 (+): CAZyme, GH18
BT_1045, 23602-24792 (+): Concanavalin A-like lectin/glucanase
BT_1046, 24982-27804 (+): transporter, TC 1.B.14.6.13
BT_1047, 27823-29367 (+): transporter, TC 8.A.46.2.1
BT_1048, 29392-30519 (+): CAZyme, GH18
BT_1049, 30526-31707 (+): putative patatin-like protein
BT_1050, 31736-32641 (+): Coagulation factor 5/8 type, C-terminal
BT_1051, 32772-35093 (+): CAZyme, GH20
BT_1052, 35153-36145 (-): signal transduction protein, FecR
BT_1053, 36309-36917 (+): transcription factor, GerE,DBD-SUPERFAMILY + 0038753